Wnt signaling pathway and pluripotency
Organism: Gallus gallus. WikiPathways WP779.
This pathway was inferred from Homo sapiens pathway WP399(r29616)] with a 82% conversion rate.
Classified as: Wnt signaling, canonical pathway

This pathway was adapted from several resources and is designed to provide a theoretical frame-work for examining 
Wnt signaling and interacting components in the context of embryonic stem-cell pluripotency and self-renewal. 
A central organizing theme of this pathway are known drug targets which promote self-renewal or pluripotency (BIO and IQ-1) 
and implicated upstream regulators of the core pluripotency transcriptional components (e.g. Nanog).  It should be noted 
that it is unclear whether all the depicted components participate in this pathway in human embryonic stem cells. 
Interactions and object/gene groups for the pathway exist for the majority of components.

How the pathway is wired:
- (WNT3A, WNT10B, WNT2B, WNT16, WNT2, WNT9B, WNT5A, WNT1, WNT6, WNT11, WNT3 (WNT3A), WNT7A, WNT4, WNT10A, WNT7B, WNT5B) -> (FZD8, FZD10_CHICK, FZD2, FZD4, FZD9, FZD6, FZD7, FZD3, FZD5, FZD1)
- (FZD8, FZD10_CHICK, FZD2, FZD4, FZD9, FZD6, FZD7, FZD3, FZD5, FZD1) -> RCJMB04_16p24 (PRKCI):RCJMB04_5a10 (PRKCA):PRKCQ:PRKCB:RCJMB04_12k21 (PRKD1):PRKCZ:PRKCC:PRKCE:PRKCH:PRKCD complex (dashed line)
- (FZD8, FZD10_CHICK, FZD2, FZD4, FZD9, FZD6, FZD7, FZD3, FZD5, FZD1) -> (DVL2, RCJMB04_2d20 (DVL1), DVL3 (DVL2)) (dashed line)
- (DVL2, RCJMB04_2d20 (DVL1), DVL3 (DVL2)) -> Cytoskeleton (dashed line)
- (DVL2, RCJMB04_2d20 (DVL1), DVL3 (DVL2)) -> RACGAP1:RHOA complex
- (DVL2, RCJMB04_2d20 (DVL1), DVL3 (DVL2)) -> (PPP2R5E, PPP2R5C) (dashed line)
- (DVL2, RCJMB04_2d20 (DVL1), DVL3 (DVL2)) -> FRAT1 (dashed line)
- (DVL2, RCJMB04_2d20 (DVL1), DVL3 (DVL2)) -| (AXIN2, AXIN1)
- RACGAP1:RHOA complex -> (MAPK10, MAPK9)
- (MAPK10, MAPK9) -> Apoptosis
- (PPP2R5E, PPP2R5C) -| (AXIN2, AXIN1)
- (AXIN2, AXIN1) <-> APC:GSK3B (GSK3A) complex (inhibited by FRAT1)
- (LRP6, LDLR, RCJMB04_11b2 (LRP5)) -> (DVL2, RCJMB04_2d20 (DVL1), DVL3 (DVL2)) (dashed line)
- BIO -| APC:GSK3B (GSK3A) complex
- CSNK1E -> (AXIN2, AXIN1) (dashed line)
- MAP3K7 -> NLK
- NLK -| Tcf/Lef-1
- Stabilized beta-catenin -> Phosphorylated beta-catenin (with APC:GSK3B (GSK3A) complex)
- Phosphorylated beta-catenin -> Ubiquitin Tagged beta-catenin
- Ubiquitin Tagged beta-catenin -> 26S Proteasome Degradation
- FBXW2:PAFAH1B1 complex -> Phosphorylated beta-catenin
- CTNNB1 -> Tcf/Lef-1
- (CTBP1, Groucho, CTBP2) -| Tcf/Lef-1
- TP53 -| NANOG
- NP_989878.1:Q9IB43_CHICK:LEF1:TCF7L1 complex -| NANOG
- FOXD3_CHICK -> NANOG
- RCJMB04_21j12 (CTNND1) -| ZBTB33
- ZBTB33 -| MMP7:JUN:PLAU:PPARD:MYC:CCND1:FOSL1:CCND3:CD44:CCND2 complex
- ZBTB33 -> WNT11
- MMP7:JUN:PLAU:PPARD:MYC:CCND1:FOSL1:CCND3:CD44:CCND2 complex -> Differentiation
- TR: Transcriptional Regulation -> Promotes Differentiation
- CREBBP is linked to LEF1
- CREBBP -> SOX2:POU5F1 complex
- SOX2:POU5F1 complex is linked to NANOG
- SOX2:POU5F1 complex -> NANOG
- SOX2:POU5F1 complex -> Pluripotency
- PP2A -> NKD1
- PP2A -> EP300
- EP300 is linked to LEF1 (also taking part, side not shown in the drawing: NP_001006325.1)
- EP300 -> MMP7:JUN:PLAU:PPARD:MYC:CCND1:FOSL1:CCND3:CD44:CCND2 complex
- IQ1 -| PPP2CA:PPP2CB:PPP2R1A:PPM1J:PPP2R2B:PPP2R3B:PPP2R1B:RCJMB04_5f2 (PPP2R2A):PPP2R2C:PPP2R3A:PPP2R4 (PTPA) complex

Members (89): FZD8, APC, CTBP1, MMP7, DVL2, CTNNB1, WNT3A, JUN, FZD10_CHICK, NP_001006325.1, PRKCI, PLAU, WNT2B, CREBBP, PPP2CA, PPP2CB, NP_989878.1, Q9IB43_CHICK, PRKCA, LEF1, SOX2, ZBTB33, RACGAP1, MAPK10, FZD2, WNT16, WNT2, WNT9B, WNT5A, TCF7L1, PPARD, EP300, PRKCQ, FBXW2, NLK, PPM1J, WNT1, PRKCB, PRKD1, FOXD3_CHICK, MYC, WNT6, DVL1, PAFAH1B1, WNT11, TP53, CCND1, PPP2R2B, MAPK9, PPP2R3B, WNT7A, CTBP2, PPP2R1B, PPP2R5E, PRKCZ, LRP6, FZD4, AXIN2, FZD9, RHOA, FZD6, NKD1, FZD7, AXIN1, NANOG, PPP2R5C, GSK3A, WNT4, PPP2R2A, CSNK1E, PPP2R2C, FZD3, CTNND1, WNT10A, LDLR, MAP3K7, PRKCE, FZD5, CCND3, PPP2R3A, PRKCH, CD44, WNT7B, WNT5B, FZD1, PRKCD, PTPA, LRP5, CCND2

Diagram labels: Protein Kinase C; Frizzled Ligands; Recruitment to Unknown Ubiquitin Conjugating Enzyme; Nucleus
Notes on components:
- WNT11: Non-canonical Wnt signaling enhances differentiation of human circulating progenitor cells to cardiomyogenic cells. PMID: 15701629
References:
- Pereira L et al. (2006) Repression of Nanog gene transcription by Tcf3 limits embryonic stem cell self-renewal. Mol Cell Biol. PMID 16894029
- Miyabayashi T et al. (2007) Wnt/beta-catenin/CBP signaling maintains long-term murine embryonic stem cell pluripotency. Proc Natl Acad Sci U S A. PMID 17372190
- Kegg version of this pathway http://www.genome.jp/kegg/pathway/hsa/hsa04310.html. KEGG Pathway hsa04310
- Sato N et al. (2006) Manipulation of self-renewal in human embryonic stem cells through a novel pharmacological GSK-3 inhibitor. Methods Mol Biol. PMID 16881513